SBML model, repository matthiaskoenig/sbmlutils: code_Fig7.ode

XPP model
This model was converted from XPP ode format to SBML using sbmlutils-0.1.5a6.
############################################### # simulation code for Fig. 7; # # with "chi=0.2" also Fig. 8b can be produced # ######################################################## # t: time in [msec] # # v: membrane potential in [mV] # # n,h: gating variables in [1] # # n_ki: amount of potassium in the ICS in [fmol] # # n_cli: amount of chloride in the ICS in [fmol] # # dnk: amount of potassium that is # # exchanged with glia (negative # # values when potassium goes into # # glia cell) in [fmol] # # vli,vlg: ICS and glia volume in [um^3] # ########################################################
################################################## # rate equations used by solver # # factor 1000. converts from [x/msec] to [x/sec] # ################################################## v' = 1000. * V_DOT n' = 1000. * N_DOT h' = 1000. * H_DOT n_ki' = 1000. * N_KI_DOT n_cli' = 1000. * N_CLI_DOT dnk' = 1000. * DNK_DOT vli' = 1000. * VLI_DOT vlg' = 1000. * VLG_DOT
############################################ # initial conditions: normal resting state # ############################################ init v=-67. init n=0.070 init h=0.978 init n_ki=277.7 init n_cli=21.7 init dnk=0 init vli=2160. init vlg=2160.
################################################################### # by the parameter delta we set the duration of pump interruption # # and interruption of glial ion regulation in [sec]; # # f_pmp/gl: pump/glia factor in [1] # ################################################################### par delta=20
f_pmp = (heav(50-t) + heav(t-50-delta)) f_gl = (heav(50-t) + heav(t-50-delta))
################################################################################ # chi sets the fraction of chloride cotransport with glial potassium buffering # ################################################################################ par chi=0.8
######################################## # Hodgkin-Huxley like gating functions # # adiabatic value for "M" # ######################################## AN = 0.01 * (v + 34.0) / (1.0 - exp(-0.1 * (v + 34.0))) BN = 0.125 * exp(-(v + 44.0) / 80.0) AM = 0.1 * (v + 30.0) / (1.0 - exp(-0.1 * (v + 30.0))) BM = 4.0 * exp(-(v + 55.0) / 18.0) AH = 0.07 * exp(-(v + 44.0) / 20) BH = 1.0 / (1.0 + exp(-0.1 * (v + 14.0))) M = AM / (AM + BM)
##################################################################### # - resting state ion and impermeant particle amounts in [fmol] # # in the ICS (...i0) and the ECS (...e0) # # - "k,na,cl,imp" means potassium, sodium, chloride and impermeant # ##################################################################### n_ki0 = 277.7 n_ke0 = 2.8 n_nai0 = 54.6 n_nae0 = 91.3 n_cli0 = 21.7 n_cle0 = 89.8 n_impi = 318. n_impe = 40.
############################################################################ # electroneutrality (first line) and mass conservation (second to fourth) # # conditions to compute ion amounts other than intracellular potassium and # # chloride # ############################################################################ n_nai = n_nai0 + n_ki0 - n_ki - n_cli0 + n_cli dnna =-dnk * (1-chi) dncl = dnk * chi n_nae = n_nae0 + n_nai0 - n_nai + dnna n_ke = n_ke0 + n_ki0 - n_ki + dnk n_cle = n_cle0 + n_cli0 - n_cli + dncl
################################################################################## # ECS volume "vle" in [um^3]: # # "vle_osm" is the value which follows from the other volumes and from # # conservation of the initial total volume "vl_tot0" - a value based only on # # osmosis. "vle" equals this value as long as "vle_osm" is not too small. For # # very small values of "vle_osm" the below function ensures that "vle > vle_osm" # # note: the equation for "vle" can be converted to Eq. (49) in the manuscript by # # substituting "vle_osm" with "vl_tot0*n_e/n_tot" # ################################################################################## # n_i/e/g/tot: amount of particles in ICS/ECS/glia/whole system # # vl_tot0: initial total volume # ################################################################# n_i = n_nai + n_ki + n_cli + n_impi n_e = n_nae + n_ke + n_cle + n_impe n_g = (n_ki0 + n_nai0 + n_cli0 + n_impi) - (dnk + dnna + dncl) n_tot = n_i + n_e + n_g vl_tot0 = 5040. vle_osm = vl_tot0 - vli - vlg
p1 = 0.2 p2 = 5 p3 = 0.93 p4 = 0.2 p5 = 0.21 p6 =-0.095 vle = 1000. * ((p3 * (vle_osm/1000.-p6) - p4) / (1 + exp((p1-(vle_osm/1000.-p6)) * p2)) + p5)
vli_inf = n_i * vle / n_e vlg_inf = n_g * vle / n_e
################################################# # equilibrium volume "vli/g_inf" for glia and # # neuron based on osmotic balance of these # # compartments with the ECS # #################################################
######################################## # ion concentrations in [mM]=[mMol/l] # ######################################## nai = n_nai / vli * 1000. nae = n_nae / vle * 1000. ki = n_ki / vli * 1000. ke = n_ke / vle * 1000. cli = n_cli / vli * 1000. cle = n_cle / vle * 1000.
##################### # Nernst potentials # ##################### EK = 26.64 * log(ke / ki) ENA = 26.64 * log(nae / nai) ECL =-26.64 * log(cle / cli)
############################################################################## # - different leak and gated currents "IION_l/g" in [umA/cm^2] # # - leak and gated conductances for each channel "gion_l/g" in [mS/cm^2] # # - Na/K-exchange pump current "IP" with maximal turnover rate "max_p" # ############################################################################## gna_l = 0.0175 gna_g = 100. gk_l = 0.05 gk_g = 40. gcl_l = 0.05 max_p = 6.8
INA_l = gna_l * (v - ENA) INA_g = gna_g * M**3 * h * (v - ENA) IK_l = gk_l * (v - EK) IK_g = gk_g * n**4 * (v - EK) ICL_l = gcl_l * (v - ECL) IP = max_p / (1.0 + exp((25 - nai)/3.)) / (1. + exp(5.5 - ke)) * f_pmp
##################################### # full sodium and potassium current # ##################################### INA = INA_l + INA_g + 3. * IP IK = IK_l + IK_g - 2. * IP
################### # glial buffering # ################### k1 = 1.75e-3 k2 = 6.2e-4 J_gl = (k2 - k1 / (1.0 + exp((5.5-ke)/2.5))) * f_gl
############################# # list of all changes rates # ##################################################################### # c: membrane capacitance in [uF/cm^2] # # conv: conversion from currents to fluxes in [fmol/msec*cm^2/uA] # # phi: gating timescale parameter in [1/msec] # # t_vl: timescale of volume dynamics in [msec] # ##################################################################### c = 1 conv = 9.55589e-05 phi = 3 t_vl = 250
V_DOT = -1. / c * (INA + IK + ICL_l) N_DOT = phi * (AN * (1 - n) - BN * n) H_DOT = phi * (AH * (1 - h) - BH * h) N_KI_DOT = -CONV * IK N_CLI_DOT = CONV * ICL_l DNK_DOT = J_gl VLI_DOT = 1. / t_vl * (vli_inf - vli) VLG_DOT = 1. / t_vl * (vlg_inf - vlg)
#################################### # auxiliary variables for plotting # #################################### aux _ki = ki aux _ke = ke aux _nai = nai aux _nae = nae aux _cli = cli aux _cle = cle aux _EK = EK aux _ENA = ENA aux _ECL = ECL
vli0 = 2160. vlg0 = 2160. vle0 = vl_tot0 - vli0 - vlg0 aux vli_line = vli aux vle_line = (vli+vle) aux vlg_line = (vli+vle+vlg) aux dvli = (vli - vli0) / vli0 * 100 aux dvle = (vle - vle0) / vle0 * 100 aux dvlg = (vlg - vlg0) / vlg0 * 100
############ # numerics # ############ @ meth=cvode @ dt=1e-4 @ maxstor=10000000, bounds=10000000 @ total=500 @ bell=0
############################################# # plot options corresponding to Fig. 7a/b/c # ############################################# @ xhi=500 @ nplot=4, yp1=v, yp2=_EK, yp3=_ENA, yp4=_ECL, ylo=-150, yhi=160 #@ nplot=3, yp1=vli_line, yp2=vle_line, yp3=vlg_line, ylo=0, yhi=6000 #@ nplot=3, yp1=dvli, yp2=dvle, yp3=dvlg, ylo=-90, yhi=50
done
This file has been produced by sbmlutils.
Copyright © 2017 Matthias Koenig
Redistribution and use of any part of this model, with or without modification, are permitted provided that the following conditions are met:
Redistributions of this SBML file must retain the above copyright notice, this list of conditions and the following disclaimer.
Redistributions in a different form must reproduce the above copyright notice, this list of conditions and the following disclaimer in the documentation and/or other materials provided with the distribution.


Rules and equations
- d(v)/dt = 1000 * v_dot
- d(n)/dt = 1000 * n_dot
- d(h)/dt = 1000 * h_dot
- d(n_ki)/dt = 1000 * n_ki_dot
- d(n_cli)/dt = 1000 * n_cli_dot
- d(dnk)/dt = 1000 * dnk_dot
- d(vli)/dt = 1000 * vli_dot
- d(vlg)/dt = 1000 * vlg_dot
- f_pmp = heav(50 - t) + heav(t - 50 - delta)
- f_gl = heav(50 - t) + heav(t - 50 - delta)
- an = 0.01 * (v + 34) / (1 - exp((-0.1) * (v + 34)))
- bn = 0.125 * exp((-(v + 44)) / 80)
- am = 0.1 * (v + 30) / (1 - exp((-0.1) * (v + 30)))
- bm = 4 * exp((-(v + 55)) / 18)
- ah = 0.07 * exp((-(v + 44)) / 20)
- bh = 1 / (1 + exp((-0.1) * (v + 14)))
- m = am / (am + bm)
- n_ki0 = 277.7
- n_ke0 = 2.8
- n_nai0 = 54.6
- n_nae0 = 91.3
- n_cli0 = 21.7
- n_cle0 = 89.8
- n_impi = 318
- n_impe = 40
- n_nai = n_nai0 + n_ki0 - n_ki - n_cli0 + n_cli
- dnna = (-dnk) * (1 - chi)
- dncl = dnk * chi
- n_nae = n_nae0 + n_nai0 - n_nai + dnna
- n_ke = n_ke0 + n_ki0 - n_ki + dnk
- n_cle = n_cle0 + n_cli0 - n_cli + dncl
- n_i = n_nai + n_ki + n_cli + n_impi
- n_e = n_nae + n_ke + n_cle + n_impe
- n_g = n_ki0 + n_nai0 + n_cli0 + n_impi - (dnk + dnna + dncl)
- n_tot = n_i + n_e + n_g
- vl_tot0 = 5040
- vle_osm = vl_tot0 - vli - vlg
- p1 = 0.2
- p2 = 5
- p3 = 0.93
- p4 = 0.2
- p5 = 0.21
- p6 = -0.095
- vle = 1000 * ((p3 * (vle_osm / 1000 - p6) - p4) / (1 + exp((p1 - (vle_osm / 1000 - p6)) * p2)) + p5)
- vli_inf = n_i * vle / n_e
- vlg_inf = n_g * vle / n_e
- nai = n_nai / vli * 1000
- nae = n_nae / vle * 1000
- ki = n_ki / vli * 1000
- ke = n_ke / vle * 1000
- cli = n_cli / vli * 1000
- cle = n_cle / vle * 1000
- ek = 26.64 * log10(ke / ki)
- ena = 26.64 * log10(nae / nai)
- ecl = (-26.64) * log10(cle / cli)
- gna_l = 0.0175
- gna_g = 100
- gk_l = 0.05
- gk_g = 40
- gcl_l = 0.05
- max_p = 6.8
- ina_l = gna_l * (v - ena)
- ina_g = gna_g * m^3 * h * (v - ena)
- ik_l = gk_l * (v - ek)
- ik_g = gk_g * n^4 * (v - ek)
- icl_l = gcl_l * (v - ecl)
- ip = max_p / (1 + exp((25 - nai) / 3)) / (1 + exp(5.5 - ke)) * f_pmp
- ina = ina_l + ina_g + 3 * ip
- ik = ik_l + ik_g - 2 * ip
- k1 = 0.00175
- k2 = 0.00062
- j_gl = (k2 - k1 / (1 + exp((5.5 - ke) / 2.5))) * f_gl
- c = 1
- conv = 9.55589e-05
- phi = 3
- t_vl = 250
- v_dot = (-1) / c * (ina + ik + icl_l)
- n_dot = phi * (an * (1 - n) - bn * n)
- h_dot = phi * (ah * (1 - h) - bh * h)
- n_ki_dot = (-conv) * ik
- n_cli_dot = conv * icl_l
- dnk_dot = j_gl
- vli_dot = 1 / t_vl * (vli_inf - vli)
- vlg_dot = 1 / t_vl * (vlg_inf - vlg)
- _ki = ki
- _ke = ke
- _nai = nai
- _nae = nae
- _cli = cli
- _cle = cle
- _ek = ek
- _ena = ena
- _ecl = ecl
- vli0 = 2160
- vlg0 = 2160
- vle0 = vl_tot0 - vli0 - vlg0
- vli_line = vli
- vle_line = vli + vle
- vlg_line = vli + vle + vlg
- dvli = (vli - vli0) / vli0 * 100
- dvle = (vle - vle0) / vle0 * 100
- dvlg = (vlg - vlg0) / vlg0 * 100
- t = time

Functions
- max(x, y) = {x if x > y; otherwise y}
- min(x, y) = {x if x < y; otherwise y}
- heav(x) = {0 if x < 0; 0.5 if x = 0; 1 if x > 0; otherwise 0}
- mod(x, y) = {x - y * ceiling(x / y) if x < 0 xor y < 0; otherwise x - y * floor(x / y)}

Parameters
v (v = -67.) = -67; n (n = 0.070) = 0.07; h (h = 0.978) = 0.978; n_ki (n_ki = 277.7) = 277.7; n_cli (n_cli = 21.7) = 21.7; dnk (dnk = 0) = 0; vli (vli = 2160.) = 2160; vlg (vlg = 2160.) = 2160; delta (delta = 20) = 20; chi (chi = 0.8) = 0.8